PAQR4
Organism: Homo sapiens
Protein name: Progestin and adipoQ receptor family member 4

Ligands in cell-cell communication lists:
- HSD3B1 (3 beta-hydroxysteroid dehydrogenase/Delta 5-->4-isomerase type 1): listed by Pavlicev 2017